Enzyme: CSNK1E
Organism: Homo sapiens
Modification: phosphorylation
Protein name: Casein kinase I isoform epsilon

Substrates and sites (the sources may list a subunit or partner of the modifying enzyme):
- APC: Ser1279 [HPRD, KEA, PhosphoNetworks, PhosphoSite, SIGNOR, phosphoELM; PMID 11487578, 17570479]; Ser1392 [HPRD, KEA, PhosphoNetworks, PhosphoSite, SIGNOR, phosphoELM; PMID 11487578]; Ser1504 [HPRD, KEA, PhosphoSite; PMID 15327768]; Ser1505 [HPRD, KEA, PhosphoSite; PMID 15327768]; Ser1507 [HPRD, KEA, PhosphoSite; PMID 15327768]; Ser1510 [HPRD, KEA, PhosphoSite; PMID 15327768]
- BID: Thr59 [HPRD, KEA, SIGNOR; PMID 11583622]; Ser64 [HPRD, KEA, SIGNOR; PMID 11583622]; Thr105 [HPRD, KEA, PhosphoSite, phosphoELM; PMID 11583622]; Ser110 [HPRD, KEA, phosphoELM; PMID 11583622]
- CDH1: Ser844 [PhosphoSite, SIGNOR, phosphoELM; PMID 17353278]
- CDK5: Ser159 [KEA; PMID 10500146]
- CSNK1E: Ser323 [HPRD, KEA, PhosphoSite, SIGNOR, phosphoELM; PMID 10542239, 18691976]; Thr325 [HPRD, KEA, PhosphoSite, SIGNOR, phosphoELM; PMID 10542239]; Thr334 [HPRD, KEA, PhosphoSite, SIGNOR, phosphoELM; PMID 10542239]; Thr337 [HPRD, KEA, PhosphoSite, SIGNOR, phosphoELM; PMID 10542239]; Ser368 [HPRD, KEA, PhosphoSite, SIGNOR, phosphoELM; PMID 10542239]; Ser405 [HPRD, KEA, PhosphoSite, RLIMS-P, SIGNOR, phosphoELM; PMID 10542239, 18691976]; Thr407 [HPRD, KEA, PhosphoSite, SIGNOR, phosphoELM; PMID 10542239, 18691976]; Ser408 [HPRD, KEA, PhosphoSite, SIGNOR, phosphoELM; PMID 10542239, 18691976]
- CTNNB1: Ser45 [HPRD, KEA, NCI-PID, PhosphoSite, RLIMS-P, SIGNOR, phosphoELM; PMID 11818547, 11955436, 12000790, 12114015, 17570479, 10023673, 10488109, 12176352, 12417018, 14966280, 9312064, 9482734]
- CTNND1: Ser268 [PhosphoSite, SIGNOR; PMID 3133391]
- DVL1: Ser139 [SIGNOR; PMID 16965538]; Ser142 [SIGNOR; PMID 16965538]
- DVL2: Ser143 [PhosphoSite, SIGNOR; PMID 22609948]; Thr224 [PhosphoSite, SIGNOR; PMID 22609948]
- DVL3: Ser280 [PhosphoSite, SIGNOR; PMID 24993822]; Ser311 [PhosphoSite, SIGNOR; PMID 24993822]; Ser611 [PhosphoSite]; Ser612 [PhosphoSite]; Ser633 [PhosphoSite]; Ser636 [PhosphoSite]; Ser639 [PhosphoSite]; Ser642 [PhosphoSite]; Ser643 [PhosphoSite]
- EIF4EBP1: Thr41 [HPRD, PhosphoSite, SIGNOR; PMID 24247720]; Thr50 [HPRD, PhosphoSite, SIGNOR; PMID 24247720]
- FZD6: Ser648 [PhosphoSite]
- LRP6: Ser1420 [PhosphoSite, SIGNOR; PMID 16513652]; Ser1430 [SIGNOR; PMID 16513652]; Ser1431 [PhosphoSite]; Ser1490 [PhosphoSite]
- NCOA3: Ser102 [PhosphoSite, REACH; PMID 21577200]
- NFATC3: Thr204 [KEA; PMID 9630228]; Ser207 [KEA; PMID 9630228]; Thr210 [KEA; PMID 17570479, 9630228]; Ser211 [KEA; PMID 9630228]; Ser215 [KEA; PMID 9630228]
- PER1: Ser661 [KEA; PMID 15148313]; Ser663 [KEA; PMID 15148313]; Ser714 [KEA; PMID 16750171]
- PER2: Ser480 [PhosphoSite, SIGNOR; PMID 30425162]; Ser662 [HPRD, KEA, PhosphoSite, phosphoELM; PMID 11232563, 9349507, 11475410]; Ser665 [HPRD, KEA, PhosphoSite; PMID 17218255]; Ser668 [HPRD, KEA, PhosphoSite; PMID 17218255]; Ser671 [HPRD, KEA; PMID 17218255]; Ser674 [HPRD, KEA; PMID 17218255]
- PER3: Ser622 [HPRD, KEA, SIGNOR; PMID 11865049]; Ser625 [HPRD, KEA, SIGNOR; PMID 11865049]; Ser628 [HPRD, KEA, SIGNOR; PMID 11865049]; Ser633 [HPRD, KEA, SIGNOR; PMID 11865049]; Ser634 [HPRD, KEA, SIGNOR; PMID 11865049]; Thr635 [HPRD, KEA, SIGNOR; PMID 11865049]
- PRKD2: Ser244 [PhosphoSite, dbPTM; PMID 17962809]
- PSEN2: Ser7 [KEA; PMID 8972483]; Ser9 [KEA; PMID 17570479, 8972483]; Ser19 [KEA; PMID 8972483]
- RAD17: Thr681 [PhosphoSite]
- SLC18A2: Ser511 [KEA; PMID 17570479, 9045708]; Ser513 [KEA; PMID 9045708]
- SNAI1: Ser104 [PhosphoSite, phosphoELM]; Ser107 [PhosphoSite, phosphoELM]
- TARDBP: Ser379 [PhosphoSite]; Ser403 [PhosphoSite]; Ser404 [PhosphoSite]; Ser409 [PhosphoSite]; Ser410 [PhosphoSite]
- TP53: Thr18 [KEA, NCI-PID; PMID 10606744, 10673501, 10747897, 10951572, 11551930, 11709713, 11883897, 10734067]
- TRAF3: Tyr116 [PhosphoSite, SIGNOR; PMID 32779804]; Ser349 [PhosphoSite, SIGNOR; PMID 26928339]; Tyr446 [PhosphoSite, SIGNOR; PMID 32779804]
- TRPM4: Ser839 [PhosphoSite]
- WWTR1: Ser314 [SIGNOR; PMID 24715453]
- YAP1: Ser400 [SIGNOR; PMID 23431053, 24715453]; Ser403 [SIGNOR; PMID 23431053, 24715453]
- YWHAQ: Ser232 [KEA; PMID 16045749, 17081983, 17570479, 9360956, 98030561]